A lipid-related gene of Mus musculus (LIPID MAPS Proteome Database).

Similarity: Belongs to the short-chain dehydrogenases/reductases (SDR) family.
GO function: carbonyl reductase (NADPH) activity (TAS); oxidoreductase activity, acting on NAD(P)H, quinone or similar compound as acceptor (IEA)
GO process: drug metabolic process (IEA); epithelial cell differentiation (IEA); vitamin K metabolic process (IEA)
GO component: extracellular vesicular exosome (IEA)
Domains: Glucose/ribitol dehydrogenase; NAD(P)-binding domain; Short-chain dehydrogenase/reductase SDR; Short-chain dehydrogenase/reductase, conserved site

Together, these records describe Cbr1, carbonyl reductase 1 (Mus musculus).